MNXR118991: reaction in the MetaNetX namespace

Reaction: 9-hydroxy-3,5,7,11,13,15,17,19-octaoxohenicosanoyl-[acp] (MNXM147889) + NADP(+) (MNXM5) = H(+) (MNXM1) + 3,5,7,9,11,13,15,17,19-nonaoxohenicosanoyl-[acp] (MNXM733107) + NADPH (MNXM738702)
Mass and charge balanced.
EC numbers: 1.1.1

The same reaction in each source database:
- MetaCyc RXN-14875: 9-hydroxy-3,5,7,11,13,15,17,19-octaoxohenicosanoyl-[acp] + NADP+ <= 3,5,7,9,11,13,15,17,19-nonaoxohenicosanoyl-[acp] + NADPH + H+
- ModelSEED rxn41930: NADP + 9-hydroxy-3,5,7,11,13,15,17,19-octaoxohenicosanoyl-[acp] = NADPH + H+ + 3,5,7,9,11,13,15,17,19-nonaoxohenicosanoyl-[acp]
